# Deleted entry
EC 4.2.1.15
Class: Lyases > Carbon-oxygen lyases > Hydro-lyases

[Comment]
Deleted entry: homoserine dehydratase. Identical with EC 4.4.1.1 cystathionine gamma-lyase

[History]
EC 4.2.1.15 created 1961, deleted 1972
